Myoglobin (gene MB, UniProt P02192, BMDBP01554)

Organism: Bos taurus
Type: enzyme
EC: 1.7.-.-, 1.11.1.-
General function: Involved in heme binding
Specific function: Serves as a reserve supply of oxygen and facilitates the movement of oxygen within muscles.

Associated metabolites:
Iron; Oxygen; Heme